Target: VPAC2 receptor
Class: G protein-coupled receptor
Family: VIP and PACAP receptors
Genes: human VIPR2; mouse Vipr2; rat Vipr2

Ligands:
1. Endogenous: PACAP-27 [ADCYAP1|Adcyap1|Adcyap1|ADCYAP1] (agonist; pIC50 8.0; rat; PMID 9928018)
2. Endogenous: PACAP-27 [ADCYAP1|Adcyap1|Adcyap1|ADCYAP1] (agonist; pEC50 8.4; human; PMID 11931347)
3. Endogenous: PACAP-27 [ADCYAP1|Adcyap1|Adcyap1|ADCYAP1] (agonist; pIC50 7.7; human; PMID 11978642)
4. Endogenous: PACAP-27 [ADCYAP1|Adcyap1|Adcyap1|ADCYAP1] (agonist; pIC50 8.0; human; PMID 9928018)
5. Endogenous: PACAP-27 [ADCYAP1|Adcyap1|Adcyap1|ADCYAP1] (agonist; pEC50 9.4; human; PMID 16930633)
6. Endogenous: PACAP-27 [ADCYAP1|Adcyap1|Adcyap1|ADCYAP1] (agonist; pEC50 7.6; human; PMID 16930633)
7. Endogenous: PACAP-27 [ADCYAP1|Adcyap1|Adcyap1|ADCYAP1] (agonist; pIC50 7.6; human; PMID 11931347)
8. Endogenous: PACAP-38 [ADCYAP1|Adcyap1|Adcyap1] (agonist; pEC50 7.7; human; PMID 16930633)
9. Endogenous: PACAP-38 [ADCYAP1|Adcyap1|Adcyap1] (agonist; pEC50 9.3; human; PMID 16930633)
10. Endogenous: PHV [Vip] (agonist; pIC50 8.2; rat; PMID 9928018)
11. Endogenous: VIP [VIP|Vip|Vip] (agonist; pIC50 8.5; human; PMID 10570056)
12. Endogenous: VIP [VIP|Vip|Vip] (agonist; pIC50 8.0; rat; PMID 9726637)
13. Endogenous: VIP [VIP|Vip|Vip] (agonist; pEC50 7.8; human; PMID 10570056)
14. Endogenous: VIP [VIP|Vip|Vip] (agonist; pEC50 9.2; human; PMID 16930633)
15. Endogenous: VIP [VIP|Vip|Vip] (agonist; pIC50 8.0; human; PMID 9726637)
16. Endogenous: VIP [VIP|Vip|Vip] (agonist; pIC50 8.4; rat; PMID 9928018)
17. Endogenous: VIP [VIP|Vip|Vip] (agonist; pIC50 8.5; human; PMID 9928018)
18. Endogenous: VIP [VIP|Vip|Vip] (agonist; pEC50 9.3; human; PMID 10801840)
19. Endogenous: VIP [VIP|Vip|Vip] (agonist; pKi 8.8; human; PMID 10801840)
20. Endogenous: VIP [VIP|Vip|Vip] (agonist; pEC50 7.9; human; PMID 9152366)
21. Endogenous: VIP [VIP|Vip|Vip] (agonist; pKi 7.8; human; PMID 9152366)
22. Endogenous: VIP [VIP|Vip|Vip] (agonist; pKi 8.7; human; PMID 9454823)
23. Endogenous: VIP [VIP|Vip|Vip] (agonist; pIC50 7.7; human; PMID 11931347)
24. Endogenous: VIP [VIP|Vip|Vip] (agonist; pEC50 7.3; human; PMID 16930633)
25. Endogenous: VIP [VIP|Vip|Vip] (agonist; pIC50 8.3; human; PMID 9437714)
26. Endogenous: VIP [VIP|Vip|Vip] (agonist; pIC50 8.4; rat; PMID 9437714)
27. Endogenous: VIP [VIP|Vip|Vip] (agonist; pEC50 8.5; human; PMID 11931347)
28. BAY 55-9837 (agonist; pEC50 9.4; human; PMID 11978642)
29. BAY 55-9837 (agonist; pIC50 7.2; human; PMID 11978642)
30. N-stearyl-[Nle17]VIP (agonist; pIC50 8.5; rat; PMID 9726637)
31. N-stearyl-[Nle17]VIP (agonist; pIC50 9.0; human; PMID 9726637)
32. PG 99-465 (agonist, partial agonist; pEC50 8.3; human; PMID 16930633)
33. PG 99-465 (agonist, partial agonist; pEC50 8.4; human; PMID 16930633)
34. PG 99-465 (agonist, partial agonist; pIC50 7.6; human; PMID 16930633)
35. PHI [VIP] (agonist; pIC50 7.5; human; PMID 9928018)
36. PHI [VIP] (agonist; pIC50 7.5; rat; PMID 9928018)
37. PHV [Vip] (agonist; pIC50 8.0; human; PMID 9928018)
38. Ro 25-1392 (agonist, selective; pKi 8.0; human; PMID 9152366)
39. Ro 25-1392 (agonist, selective; pEC50 8.5; human; PMID 9152366)
40. Ro 25-1553 (agonist, selective; pEC50 8.7; human; PMID 11931347)
41. Ro 25-1553 (agonist, selective; pIC50 7.8-9.5; human; PMID 11931347, 10570056, 9145428)
42. Ro 25-1553 (agonist, selective; pEC50 8.3; human; PMID 10570056)
43. [125I]BAY 55-9837 (agonist; pKd 9.2; human; PMID 11978642)
44. [125I]PACAP-27 (agonist; human)
45. [125I]VIP (human, mouse, rat) (agonist; pKd 9.2; human; PMID 10801840)
46. [Ala11,22,28]VIP (agonist; pEC50 5.0; human; PMID 16930633)
47. [Ala11,22,28]VIP (agonist; pKi 5.6; human; PMID 10801840)
48. [Ala11,22,28]VIP (agonist; pEC50 5.9; human; PMID 10801840)
49. [Arg16]chicken secretin (agonist; pIC50 5.0; rat; PMID 9437714)
50. [Arg16]chicken secretin (agonist; pIC50 5.3; human; PMID 9437714)
51. [Lys15,Arg16,Leu27]VIP-(1-7)/GRF-(8-27)-NH2 (agonist; pEC50 6.0; human; PMID 11931347)
52. [Lys15,Arg16,Leu27]VIP-(1-7)/GRF-(8-27)-NH2 (agonist; pIC50 4.5; rat; PMID 9437714)
53. [Lys15,Arg16,Leu27]VIP-(1-7)/GRF-(8-27)-NH2 (agonist; pIC50 6.0; human; PMID 11931347)
54. [Lys15,Arg16,Leu27]VIP-(1-7)/GRF-(8-27)-NH2 (agonist; pIC50 4.5; human; PMID 9437714)
55. helodermin (agonist; pIC50 8.5; rat; PMID 9928018)
56. helodermin (agonist; pIC50 8.5; human; PMID 9928018)
57. maxadilan (agonist, full agonist; human)
58. secretin [SCT] (agonist; pIC50 5.3; human; PMID 9928018)
59. secretin [SCT] (agonist; pIC50 5.3; human; PMID 9437714)
60. secretin [SCT] (agonist; pIC50 4.5; rat; PMID 9928018)
61. secretin [SCT] (agonist; pIC50 4.5; rat; PMID 9437714)
62. N-stearyl-[Nle17] neurotensin-(6-11)/VIP-(7-28) (antagonist; pIC50 7.3; human; PMID 11931347)
63. PG 97-269 (antagonist; pIC50 5.7; human; PMID 10570056)
64. PG 97-269 (antagonist; pIC50 5.7; rat; PMID 9437716)
65. PG 97-269 (antagonist; pIC50 5.5; human; PMID 9437716)
66. PG 99-465 (antagonist; pIC50 8.7; human; PMID 11068102)

Rank order of potency: VIP, PACAP-38, PACAP-27 > PHI (pig) >> GHRH, secretin (Human)
Rank order of potency: VIP, PACAP-38, PACAP-27 > PHI (pig) >> GHRH, secretin (Mouse)
Rank order of potency: VIP, PACAP-38, PACAP-27 > PHI (pig) >> GHRH, secretin (Rat)
Rank order of potency: VIP, PACAP-38, PACAP-27 > PHI (pig) >> GHRH, secretin (Sheep)